Mir320 (MGI:MGI:3619332)
GO-CAM causal activity model. Organism: Mus musculus.

Annotated activities:
- Mir320 acts causally upstream of or within long-term synaptic potentiation [expression pattern: PMID 25858512]
- Mir320 acts causally upstream of or within cellular response to glucose stimulus [direct assay: PMID 20417623]
- Mir320 acts causally upstream of or within positive regulation of stem cell proliferation [direct assay: PMID 22925886]
- Mir320 acts causally upstream of or within negative regulation of gene expression (input Cdkn1c) [direct assay: PMID 22925886]
Other statements:
- Mir320 (part of RISC complex) [direct assay: PMID 23185045]